Data on one enzyme class from the literature (BRENDA) (part 1 of 2)
Reaction: UDP-N-acetyl-alpha-D-galactosamine + glycoprotein-alpha-L-fucosyl-(1->2)-D-galactose = UDP + glycoprotein-N-acetyl-alpha-D-galactosaminyl-(1->3)-[alpha-L-fucosyl-(1->2)]-D-galactose

Natural substrates and products:
- the enzyme catalyzes the final step in the enzymatic synthesis of the ABO(H) blood group A antigen, overview; Homo sapiens [Alfaro 2008]
- transfers N-acetylgalactosamine from UDP-N-acetylgalactosamine to H-active structures to form A determinants; Homo sapiens [Marcus 2003, Navaratnam 1990]
- UDP-N-acetyl-D-galactosamine + alpha-L-fucosyl-1-2-D-galactosyl-O-R -> UDP + N-acetyl-alpha-D-galactosaminyl-1,3-[alpha-L-fucosyl-1-2]-D-galactosyl-O-R (H-antigen disaccharide); Homo sapiens [Nguyen 2003]
- UDP-N-acetyl-D-galactosamine + glycoprotein-alpha-L-fucosyl-(1,2)-D-galactose -> UDP + glycoprotein-N-acetyl-alpha-D-galactosaminyl-(1,3)-[alpha-L-fucosyl-(1,2)]-D-galactose; Helicobacter mustelae [Yi 2008]
- UDP-N-acetyl-D-galactosamine + glycoprotein-alpha-L-fucosyl-(1,2)-D-galactose -> UDP + glycoprotein-N-acetyl-alpha-D-galactosaminyl-(1,3)-[alpha-L-fucosyl-(1,2)]-D-galactose (substrate is the histo-blood H group antigen; product: product is the histo-blood A group antigen); Homo sapiens [Yamamoto 2009]

Substrates and products:
- effective acceptor substrates contain a subterminal beta-galactosyl residue substituted at the O-2 position with fucose; Homo sapiens [Navaratnam 1990]
- enzyme also catalyzes the transfer of galactose in alpha-linkage to 2'-fucosyllactose, the transfer rate of galactose is much lower than that of N-acetylgalactosamine; Homo sapiens [Takeya 1990]
- galactose is used as an acceptor analogue and UDP as a donor analogue in all soaking trials; Homo sapiens [Johal 2012]
- mouse ABO gene-encoded cis-AB transferase contains the GlyGlyAla tripeptide sequence, which is also found in the majority of GBGT1 genes encoding Forssman glycolipid synthase, EC 2.4.1.88. Mouse cis-AB transferase with the GlyGlyAla tripeptide sequence, but not the human cis-AB transferase with the LeuGlyAla, exhibits Forssman glycolipid synthase activity equivalent of mouse GBGT1 gene-encoded Forssman glycolipid synthase; Mus musculus [Yamamoto 2017]
- substrate binding structure by wild-type and mutant GTA, overview; Homo sapiens [Alfaro 2008]
- the enzyme possesses flexible substrate specificity; Helicobacter mustelae [Yi 2008]
- UDP-Gal + L-fucosyl-alpha-1,2-beta-galactosyl-O(CH2)7CH3 -> ?; Homo sapiens [Seto 1999, Seto 1997]
- UDP-N-acetyl-alpha-D-galactosamine + 2'-fucosyllactose -> UDP + N-acetyl-alpha-D-galactosaminyl-(1,3)-[2'-fucosyllactose]; Rattus norvegicus [Turcot 2003]
- UDP-N-acetyl-alpha-D-galactosamine + alpha-Fuc-(1->2)-beta-D-Gal-(CH2)7CH3 -> UDP + alpha-D-GalNAc-(1->3)-[alpha-Fuc-(1->2)]-beta-D-Gal-(CH2)7CH3; Homo sapiens [Gagnon 2018]
- UDP-N-acetyl-alpha-D-galactosamine + alpha-Fuc-(1->2)-beta-D-Gal-(CH2)7CH3 -> UDP + N-acetyl-alpha-D-galactosaminyl-(1->3)-[alpha-Fuc-(1->2)]-beta-D-Gal-(CH2)7CH3; Homo sapiens [Blackler 2017]
- UDP-N-acetyl-D-galactosamine + 2'-fucosyllactose -> UDP + N-acetyl-alpha-D-galactosaminyl-(1->3)-[alpha-L-fucosyl-(1->2)]-beta-D-galactosyl-(1->4)-beta-D-glucose; Rattus norvegicus [Turcot 2003]
- UDP-N-acetyl-D-galactosamine + 2'-fucosyllactose -> UDP + N-acetyl-alpha-D-galactosaminyl-2'-fucosyllactose; Homo sapiens, Rattus norvegicus, Mesocricetus auratus [Seto 1999, Cailleau-Thomas 2002, Hirota 2000, Takeya 1990, Clausen 1990, Nagai 1987, Kobata 1968]
- UDP-N-acetyl-D-galactosamine + alpha-L-fucosyl-1-2-D-galactosyl-O-R -> UDP + N-acetyl-alpha-D-galactosaminyl-1,3-[alpha-L-fucosyl-1-2]-D-galactosyl-O-R (H-antigen disaccharide, Leu226 is responsible for substrate specificity for UDP-N-acetyl-D-galactosamine as donor substrate, acceptor substrate binding pocket structure, overview); Homo sapiens [Nguyen 2003]
- UDP-N-acetyl-D-galactosamine + alpha-L-Fucp-(1,2)-beta-D-Galp-(1,3)-beta-DGlcNAcp-O(CH2)7CH3 -> ? (41% of the activity with alpha-L-Fucp-(1,2)-beta-D-Galp-O(CH2)7CH3); Homo sapiens [Letts 2006]
- UDP-N-acetyl-D-galactosamine + alpha-L-Fucp-(1,2)-beta-D-Galp-(1,4)-beta-D-GlcNAcp-O-(CH2)8CO2CH3 -> ? (79% of the activity with alpha-L-Fucp-(1,2)-beta-D-Galp-O(CH2)7CH3); Homo sapiens [Letts 2006]
- UDP-N-acetyl-D-galactosamine + alpha-L-Fucp-(1,2)-beta-D-Galp-O(CH2)7CH3 -> UDP + alpha-D-GalNAc-(1,3)-[alpha-(Fucp-(1,2)])-beta-D-Galp-O(CH2)7CH3; Homo sapiens [Letts 2006]
- UDP-N-acetyl-D-galactosamine + asialo-porcine submaxillary mucin of A-negative blood-type -> UDP + N-acetyl-alpha-D-galactosaminyl-1,3-[asialo-porcine submaxillary mucin of A-negative blood-type]; Sus scrofa [Schwyzer 1977]
- UDP-N-acetyl-D-galactosamine + glycoprotein alpha-L-fucosyl-1,2-D-galactose -> UDP + glycoprotein N-acetyl-alpha-D-galactosaminyl-1,3-[alpha-L-fucosyl-1,2]-D-galactose; Homo sapiens, Macaca fascicularis, Pan troglodytes, Sus scrofa [Nakajima 1993, Yazawa 1993, Navaratnam 1990, Takeya 1990, Clausen 1990, Nagai 1987, Schwyzer 1977, Kobata 1968]
- UDP-N-acetyl-D-galactosamine + glycoprotein-alpha-L-fucosyl-(1,2)-D-galactose -> UDP + glycoprotein-N-acetyl-alpha-D-galactosaminyl-(1,3)-[alpha-L-fucosyl-(1,2)]-D-galactose (substrate is the histo-blood H group antigen. Arg176 of the enzyme is not important in determining the sugar specificity of enzyme, while Gly235 is influential and Leu266 and Gly268 are crucial in the determination of GalNAc/galactose specificity; product: product is the histo-blood A group antigen); Homo sapiens [Yamamoto 2009]
- UDP-N-acetyl-D-galactosamine + H type 3-Sp-biotin -> UDP + ? (H type 3-Sp-biotin is the preferred substrate); Rattus norvegicus [Turcot 2003]
- UDP-N-acetyl-D-galactosamine + L-fucosyl-alpha-1,2-beta-galactosyl-O(CH2)7CH3 -> UDP + alpha-D-galactosaminyl-1,3-[alpha-L-fucosyl-1,2]-beta-D-galactosyl-O(CH2)7CH3; Homo sapiens [Marcus 2003, Patenaude 2002, Mukherjee 2000, Seto 1999, Seto 1997]
- UDP-N-acetyl-D-galactosamine + lacto-N-fucopentaose I -> UDP + N-acetyl-alpha-D-galactosaminyl-1,3-[lacto-N-fucopentaose I] (i.e. Fucalpha(1-2)Galbeta(1-3)GlcNAcbeta(1-3)Galbeta(1-4)Glc); Homo sapiens [Navaratnam 1990, Takeya 1990, Kobata 1968]
- UDP-N-acetyl-D-glucosamine + L-fucosyl-alpha-1,2-beta-glucosyl-O(CH2)7CH3 -> UDP + N-acetyl-alpha-D-glucosaminyl-1,3-[alpha-L-fucosyl-1,2]-beta-D-glucosyl-O(CH2)7CH3; Homo sapiens [Marcus 2003, Seto 2000]
- UDP-N-acetylgalactosamine + octyl 3-O-methyl-alpha-L-fucopyranosyl-(1-2)-beta-D-galactopyranoside -> UDP + N-acetyl-alpha-D-galactosamine-1,3-[3-O-methyl-alpha-L-fucosyl-1,2]-beta-D-galactosyl-O(CH2)7CH3; Homo sapiens [Mukherjee 2000]
- UDP-N-acetylgalactosamine + octyl 4-O-methyl-alpha-L-fucopyranosyl-(1-2)-beta-D-galactopyranoside -> UDP + N-acetyl-alpha-D-galactosaminyl-1,3-[4-O-methyl-alpha-L-fucosyl-1,2]-beta-D-galactosyl-O(CH2)7CH3; Homo sapiens [Mukherjee 2000]
- UDP-N-acetylgalactosamine + octyl alpha-L-xylo-hexopyranosyl-(1-2)-beta-D-galactopyranoside -> UDP + N-acetyl-alpha-D-galactosaminyl-1,3-[alpha-L-xylo-hexopyranosyl-1,2]-beta-D-galactosyl-O(CH2)7CH3; Homo sapiens [Mukherjee 2000]
- UDP-N-acetylgalactosamine + octyl beta-D-arabinopyranosyl-(1-2)-beta-D-galactopyranoside -> UDP + N-acetyl-alpha-D-galactosaminyl-1,3-[beta-D-arabinopyranosyl-1,2-beta-D-galactosyl-O(CH2)7CH3]; Homo sapiens [Mukherjee 2000]

Metals and ions:
- Mn2+; Homo sapiens, Mesocricetus auratus [Marcus 2003, Patenaude 2002, Hirota 2000]
- Mn2+ (15-30 mM required for maximal activity); Homo sapiens [Nagai 1987]
- Mn2+ (cofactor); Homo sapiens [Johal 2012]
- Mn2+ (maximal activity with 10 mM Mn2+); Homo sapiens [Navaratnam 1990]

Inhibitors (-):
- 2'-fucosyllactose (substrate inhibition above 1 mM); Homo sapiens [Takeya 1990]
- alpha-L-fucosyl-1-2-beta-D-(3-amino)-galactosyl-O-R (complex mode inhibitor, binding structure, Leu226 is involved by interacting with the C3-position group); Homo sapiens [Nguyen 2003]
- alpha-L-fucosyl-1-2-beta-D-(3-deoxy)-galactosyl-O-R (competitive inhibitor, binding structure, Leu226 is involved by interacting with the C3-position group); Homo sapiens [Nguyen 2003]
- CDP; Homo sapiens [Navaratnam 1990]
- Fluorescein mercuriacetate; Homo sapiens [Navaratnam 1990]
- GDP (weak); Homo sapiens [Navaratnam 1990]
- lacto-N-fucopentaose I (substrate inhibition above 2 mM); Homo sapiens [Takeya 1990]
- N-ethylmaleimide (weak); Homo sapiens [Navaratnam 1990]
- octyl 3'-amino-3'-deoxy-alpha-L-fucopyranosyl-(1-2)-beta-D-galactopyranoside (98% inhibition at 0.025 mM); Homo sapiens [Lowary 1994]
- octyl 3-O-methyl-alpha-L-fucopyranosyl-(1-2)-beta-D-galactopyranoside; Homo sapiens [Mukherjee 2000]
- octyl alpha-L-fucopyranosyl-(1-2)-beta-D-gulopyranoside (36% inhibition at 0.025 mM); Homo sapiens [Lowary 1994]
- UDP; Homo sapiens [Navaratnam 1990, Takeya 1990]
- UDP-galactose; Homo sapiens [Takeya 1990]
- UMP; Homo sapiens, Sus scrofa [Navaratnam 1990, Schwyzer 1977]
- uridine; Homo sapiens [Navaratnam 1990]

Ki:
- 0.0002 mM for octyl 3'-amino-3'-deoxy-alpha-L-fucopyranosyl-(1-2)-beta-D-galactopyranoside; Homo sapiens [Lowary 1994]
- 0.022 mM for octyl alpha-L-fucopyranosyl-(1-2)-beta-D-gulopyranoside; Homo sapiens [Lowary 1994]
- 1 mM for octyl 3-O-methyl-alpha-L-fucopyranosyl-(1-2)-beta-D-galactopyranoside; Homo sapiens [Mukherjee 2000]

KM:
- kinetics of recombinant wild-type GTA 53-354 and of GTA/GTB mutant chimeric enzymes; Homo sapiens [Alfaro 2008]
- 0.0087 mM for L-fucosyl-alpha-1,2-beta-galactosyl-O(CH2)7CH3; Homo sapiens [Marcus 2003]
- 0.0087 mM for UDP-N-acetyl-alpha-D-galactosamine (wild-type, pH 7.0, 37°C); Homo sapiens [Blackler 2017, Gagnon 2018]
- 0.0099 mM for alpha-Fuc-(1->2)-beta-D-Gal-(CH2)7CH3 (wild-type, pH 7.0, 37°C); Homo sapiens [Gagnon 2018]
- 0.0099 mM for UDP-GalNAc; Homo sapiens [Marcus 2003]
- 0.013 mM for L-fucosyl-alpha-1,2-beta-galactosyl-O(CH2)7CH3; Homo sapiens [Seto 1999, Seto 1997]
- 0.013 mM for UDP-GalNAc; Homo sapiens [Takeya 1990]
- 0.015 mM for UDP-GalNAc; Homo sapiens [Seto 1999, Seto 1997]
- 0.02 mM for octyl 3-O-methyl-alpha-L-fucopyranosyl-(1-2)-beta-D-galactopyranoside; Homo sapiens [Mukherjee 2000]
- 0.022 mM for UDP-N-acetyl-alpha-D-galactosamine (mutant D302C, pH 7.0, 37°C); Homo sapiens [Gagnon 2018]
- 0.03 mM for UDP-N-acetyl-alpha-D-galactosamine (mutant E303A, pH 7.0, 37°C); Homo sapiens [Blackler 2017]
- 0.036 mM for alpha-Fuc-(1->2)-beta-D-Gal-(CH2)7CH3 (mutant E303Q, pH 7.0, 37°C); Homo sapiens [Blackler 2017]
- 0.045 mM for alpha-Fuc-(1->2)-beta-D-Gal-(CH2)7CH3 (mutant D302C, pH 7.0, 37°C); Homo sapiens [Gagnon 2018]
- 0.048 mM for UDP-GalNAc (pancreatic cancer cell line, distal colon); Mesocricetus auratus [Hirota 2000]
- 0.05 mM for UDP-N-acetyl-alpha-D-galactosamine (mutant E303Q, pH 7.0, 37°C); Homo sapiens [Blackler 2017]
- 0.051 mM for UDP-N-acetyl-alpha-D-galactosamine (mutant E303C, pH 7.0, 37°C); Homo sapiens [Blackler 2017]
- 0.086 mM for UDP-N-acetyl-alpha-D-galactosamine (mutant E303D, pH 7.0, 37°C); Homo sapiens [Blackler 2017]
- 0.087 mM for alpha-L-Fucp-(1,2)-beta-D-Galp-O(CH2)7CH3 (37°C, pH 7.0); Homo sapiens [Letts 2006]
- 0.099 mM for alpha-Fuc-(1->2)-beta-D-Gal-(CH2)7CH3 (wild-type, pH 7.0, 37°C); Homo sapiens [Blackler 2017]
- 0.144 mM for L-fucosyl-alpha-1,2-beta-galactosyl-O(CH2)7CH3; Homo sapiens [Marcus 2003]
- 0.167 mM for L-fucosyl-alpha-1,2-beta-galactosyl-O(CH2)7CH3 (G176R/P234S/S235G/M266L/A268G mutant); Homo sapiens [Marcus 2003]
- 0.208 mM for octyl beta-D-arabinopyranosyl-(1-2)-beta-D-galactopyranoside; Homo sapiens [Mukherjee 2000]
- 0.242 mM for UDP-GlcNAc; Homo sapiens [Marcus 2003]
- 0.27 mM for 2'-fucosyllactose; Homo sapiens [Takeya 1990]
- 0.27 mM for alpha-Fuc-(1->2)-beta-D-Gal-(CH2)7CH3 (mutant E303D, pH 7.0, 37°C); Homo sapiens [Blackler 2017]
- 0.35 mM for lacto-N-fucopentaose I; Homo sapiens [Takeya 1990]
- 0.39 mM for 2'-fucosyllactose (distal colon); Mesocricetus auratus [Hirota 2000]
- 0.4 mM for alpha-Fuc-(1->2)-beta-D-Gal-(CH2)7CH3 (mutant E303C, pH 7.0, 37°C); Homo sapiens [Blackler 2017]
- 0.47 mM for 2'-fucosyllactose (pancreatic cancer cell line); Mesocricetus auratus [Hirota 2000]
- 0.49 mM for alpha-L-Fucp-(1,2)-beta-D-Galp-(1,4)-beta-D-GlcNAcp-O-(CH2)8CO2CH3 (37°C, pH 7.0); Homo sapiens [Letts 2006]
- 1.14 mM for octyl 4-O-methyl-alpha-L-fucopyranosyl-(1-2)-beta-D-galactopyranoside; Homo sapiens [Mukherjee 2000]
- 1.3 mM for alpha-L-Fucp-(1,2)-beta-D-Galp-(1,3)-beta-DGlcNAcp-O(CH2)7CH3 (37°C, pH 7.0); Homo sapiens [Letts 2006]
- 3.74 mM for UDP-GalNAc (G176R/P234S/S235G/M266L/A268G mutant); Homo sapiens [Marcus 2003]

kcat:
- 0.000333 s-1 for UDP-Gal; Homo sapiens [Seto 1999, Seto 1997]
- 0.00035 s-1 for UDP-GlcNAc; Homo sapiens [Seto 2000]
- 0.0047 s-1 for alpha-Fuc-(1->2)-beta-D-Gal-(CH2)7CH3 (mutant E303A, pH 7.0, 37°C); Homo sapiens [Blackler 2017]
- 0.027 s-1 for alpha-Fuc-(1->2)-beta-D-Gal-(CH2)7CH3 (mutant E303Q, pH 7.0, 37°C); Homo sapiens [Blackler 2017]
- 0.0817 s-1 for UDP-GalNAc; Homo sapiens [Seto 1999, Seto 1997]
- 0.09 s-1 for alpha-Fuc-(1->2)-beta-D-Gal-(CH2)7CH3 (mutant E303C, pH 7.0, 37°C); Homo sapiens [Blackler 2017]
- 0.24 s-1 for UDP-GalNAc (G176R/P234S/S235G/M266L/A268G mutant); Homo sapiens [Marcus 2003]
- 0.292 s-1 for UDP-GalNAc (wild-type); Homo sapiens [Marcus 2003]
- 1.3 s-1 for alpha-L-Fucp-(1,2)-beta-D-Galp-(1,3)-beta-DGlcNAcp-O(CH2)7CH3 (37°C, pH 7.0); Homo sapiens [Letts 2006]
- 1.6 s-1 for alpha-Fuc-(1->2)-beta-D-Gal-(CH2)7CH3 (mutant D302C, pH 7.0, 37°C); Homo sapiens [Gagnon 2018]
- 1.8 s-1 for alpha-L-Fucp-(1,2)-beta-D-Galp-(1,4)-beta-D-GlcNAcp-O-(CH2)8CO2CH3 (37°C, pH 7.0); Homo sapiens [Letts 2006]
- 17.5 s-1 for alpha-Fuc-(1->2)-beta-D-Gal-(CH2)7CH3 (wild-type, pH 7.0, 37°C); Homo sapiens [Blackler 2017, Gagnon 2018]
- 2.2 s-1 for alpha-Fuc-(1->2)-beta-D-Gal-(CH2)7CH3 (mutant E303D, pH 7.0, 37°C); Homo sapiens [Blackler 2017]
- 7.6 s-1 for alpha-L-Fucp-(1,2)-beta-D-Galp-O(CH2)7CH3 (37°C, pH 7.0); Homo sapiens [Letts 2006]

Specific activity:
- 0.2 µmol/min/mg (plasma); Homo sapiens [Clausen 1990]
- 30 µmol/min/mg; Sus scrofa [Schwyzer 1977]
- 5.7 µmol/min/mg (lung); Homo sapiens [Clausen 1990]
- 7 µmol/min/mg; Homo sapiens [Navaratnam 1990]

Function:
- physiological function (the deletion of exon 3 or 4, but not of exon 2 or 5, of human GTA transcripts bestows moderate Forssman glycolipid synthase activity. Strong Forssman glycolipid synthase activity is attained, in addition to GTA and GTB activities, by cointroducing one of those deletions and the replacement of the LeuGlyGly tripeptide sequence at codons 266 to 268 by GlyGlyAla substitution, i.e. to the residues of Forssman glycolipid synthase); Homo sapiens [Yamamoto 2019]
- physiological function (when Von Willebrand factor expressing H-antigen (H-VWF) from blood group O and bovine serum albumin conjugated with H-antigen (H-BSA) are incubated with recombinant alpha1-3-N-acetylgalactosaminyltransferase (rA-transferase) and A-plasma and and UDP-GalNAc, both H-VWF and H-BSA acquire the A-antigen. Incubation with A-plasma very weakly converts the H-antigen on BSA and Von Willebrand factor only in the presence of supplemented UDP-GalNAc. This conversion is enhanced on desialylation of H-VWF); Homo sapiens [Kano 2018]

Localisation:
- membrane; Mesocricetus auratus [Hirota 2000]

Source tissue:
- blood plasma; Macaca fascicularis, Pan troglodytes [Nakajima 1993]
- blood plasma (A); Homo sapiens [Takeya 1990, Clausen 1990]
- blood plasma (blood group A1); Homo sapiens [Nagai 1987]
- blood plasma (blood group A1 and A2); Homo sapiens [Nakajima 1993]
- brain (A-type enzyme expression); Rattus norvegicus [Turcot 2003]
- cecum; Rattus norvegicus [Cailleau-Thomas 2002]
- cecum (A-type enzyme expression); Rattus norvegicus [Turcot 2003]
- colon (middle and distal); Mesocricetus auratus [Hirota 2000]
- esophagus; Rattus norvegicus [Cailleau-Thomas 2002]
- gut mucosa; Homo sapiens [Navaratnam 1990]
- heart (A-type enzyme expression); Rattus norvegicus [Turcot 2003]
- kidney; Homo sapiens [Clausen 1990]
- kidney (A-type enzyme expression); Rattus norvegicus [Turcot 2003]
- large intestine; Rattus norvegicus [Cailleau-Thomas 2002]
- large intestine (A-type enzyme expression); Rattus norvegicus [Turcot 2003]
- liver (A-type enzyme expression); Rattus norvegicus [Turcot 2003]
- lung; Homo sapiens [Clausen 1990]
- lung (A-type enzyme expression); Rattus norvegicus [Turcot 2003]
- lymph node (A-type enzyme expression); Rattus norvegicus [Turcot 2003]
- milk; Homo sapiens [Kobata 1968]
- ovary (A-type enzyme expression); Rattus norvegicus [Turcot 2003]
- pancreas; Rattus norvegicus [Cailleau-Thomas 2002]
- pancreas (produces blood group-A antigen only in pancreatic cancer cells, induced by N-nitrosobis(2-oxopropyl)amine); Mesocricetus auratus [Hirota 2000]
- parathyroid gland; Rattus norvegicus [Cailleau-Thomas 2002]
- parotid gland; Rattus norvegicus [Cailleau-Thomas 2002]
- seminal vesicle; Rattus norvegicus [Cailleau-Thomas 2002]
- skin (A-type enzyme expression); Rattus norvegicus [Turcot 2003]
- small intestine (A-type enzyme expression); Rattus norvegicus [Turcot 2003]
- stomach; Rattus norvegicus [Cailleau-Thomas 2002]
- stomach (A-type enzyme expression); Rattus norvegicus [Turcot 2003]
- stomach (antrum); Mesocricetus auratus [Hirota 2000]
- stomach (gastric cancer tissue of type 0 individuals); Homo sapiens [David 1993]
- striated muscle (A-type enzyme expression); Rattus norvegicus [Turcot 2003]
- submandibular gland (A-type enzyme expression); Rattus norvegicus [Turcot 2003]
- submaxillary gland; Mus musculus brevirostris, Mus musculus castaneus, Mus spicilegus, Mus musculus domesticus, Rattus norvegicus, Sus scrofa [Yamamoto 2001, Cailleau-Thomas 2002, Schwyzer 1977]
- testis (A-type enzyme expression); Rattus norvegicus [Turcot 2003]
- thymus; Rattus norvegicus [Cailleau-Thomas 2002]
- thyroid gland; Rattus norvegicus [Cailleau-Thomas 2002]
- tongue; Rattus norvegicus [Cailleau-Thomas 2002]
- uterus; Rattus norvegicus [Cailleau-Thomas 2002]
- uterus (A-type enzyme expression); Rattus norvegicus [Turcot 2003]

Post-translational modification:
- glycoprotein; Sus scrofa [Schwyzer 1977]
- glycoprotein (N-linked carbohydrate chains); Homo sapiens [Clausen 1990]

Enzyme: EC 2.4.1.40: glycoprotein-fucosylgalactoside alpha-N-acetylgalactosaminyltransferase.
Class: Transferases > Glycosyltransferases > Hexosyltransferases
Synonyms: A transferase, A-transferase, ABO, ABO(H) blood group A glycosyltransferase, alpha-(1,3)-N-acetylgalactosaminyltransferase, alpha-3-N-acetylgalactosaminyltransferase, bacterial GTA, BgtA, blood group A glycosyltransferase, blood group A glycosyltransferase 2, blood group A glycosyltransferases, blood-group substance A-dependent acetylgalactosaminyltransferase, blood-group substance alpha-acetyltransferase, fucosylgalactose acetylgalactosaminyltransferase, glycosyltransferases A, GTA, histo-blood group A acetylgalactosaminyltransferase, histo-blood group A glycosyltransferase (Fucalpha1-2Galalpha1-3-N-acetylgalactosaminyltransferase), histo-blood group A transferase, More, UDP-GalNAc:Fucalpha1-2Galalpha1-3-N-acetylgalactosaminyltransferase, UDP-N-acetyl-D-galactosamine:alpha-L-fucosyl-1,2-D-galactose 3-N-acetyl-D-galactosaminyltransferase
KEGG pathways: Glycosphingolipid biosynthesis - lacto and neolacto series
MetaCyc pathways: ABH and Lewis epitopes biosynthesis from type 1 precursor disaccharide; ABH and Lewis epitopes biosynthesis from type 2 precursor disaccharide
Protein:
- Homo sapiens, Rattus norvegicus, Sus scrofa [Seto 2000, Mukherjee 2000, Lowary 1994, Yazawa 1993, Cailleau-Thomas 2002, Schwyzer 1977, Johal 2012]
- A transferase; Homo sapiens [Yamamoto 2009]
- Syrian hamster; Mesocricetus auratus [Hirota 2000]
- blood group A; Homo sapiens [Navaratnam 1990, Takeya 1990, Clausen 1990]
- blood group A1; Homo sapiens [Nagai 1987]
- blood group A1 and A2; Homo sapiens [Nakajima 1993]
- chimpazee; Pan troglodytes [Nakajima 1993]
- cis-AB gene that encodes an enzyme with both A and B transferase activities; Mus spicilegus, Mus spicilegus ZBN [Yamamoto 2001]
- crab-eating monkey; Macaca fascicularis [Nakajima 1993]
- gastric cancer tissue of type 0 individuals, 3 of 31 show A-antigen production; Homo sapiens [David 1993]
- only four amino acids are responsible for B and A blood group enzymes R176G, G235S, L266M and G268A, the latter two amino acids are responsible for the difference in donor specificity and the first two have roles in acceptor binding and turnover; Homo sapiens [Seto 1999, Seto 1997]
- strain ATCC 43772, gene bgtA; Helicobacter mustelae [Yi 2008]
- women; blood type A or AB; Homo sapiens [Kobata 1968]
- ABO (P16442); Homo sapiens [Patenaude 2002, Nguyen 2003, Letts 2006, Alfaro 2008, Schuman 2011, Grimm 2017, Blackler 2017, Gagnon 2017, Kano 2018, Fluegge 2018, Cid  2019, Yamamoto 2019]
- ABO (P16442) (only four amino acids are responsible for B and A blood group enzymes R176G, G235S, L266M and G268A, the latter two amino acids are responsible for the difference in donor specificity and the first two have roles in acceptor binding and turnover); Homo sapiens [Marcus 2003]
- Abo (P38649); Mus musculus [Yamamoto 2017]
- Abo (P38649) (and HMI/Msf, has a cis-AB gene that encodes an enzyme with both A and B transferase activities); Mus musculus castaneus, Mus musculus castaneus CAST/Ei [Yamamoto 2001]
- Abo (P38649) (cis-AB gene that encodes an enzyme with both A and B transferase activities); Mus musculus brevirostris, Mus musculus brevirostris BFM/2Msf [Yamamoto 2001]
- Abo (P38649) (has a cis-AB gene that encodes an enzyme with both A and B transferase activities); Mus musculus domesticus, Mus musculus domesticus BALB/c [Yamamoto 2001]
- Abo (Q9ET32) (Abo (Q9ET32): A-type Abo gene A1; at least 4 different A-type Abo genes; Abo (Q9ET32): A-type Abo gene A2; at least 4 different A-type Abo genes; Abo (Q9ET32): A-type Abo gene A3; at least 4 different A-type Abo genes; Abo (Q9ET32): A-type Abo gene A4; at least 4 different A-type Abo genes); Rattus norvegicus [Turcot 2003]
- EPCAM (P16422); Homo sapiens [Gagnon 2018]

References:
[Marcus 2003] Marcus, S.L.; Polakowski, R.; Seto, N.O.L.; Leinala, E.; Borisova, S.; Blancher, A.; Roubinet, F.; Evans, S.V.; Palcic, M.M. A single point mutation reverses the donor specificity of human blood group B-synthesizing galactosyltransferase (2003), J. Biol. Chem., 278, 12403-12405.
[Patenaude 2002] Patenaude, S.I.; Seto, N.O.L.; Borisova, S.N.; Szpacenko, A.; Marcus, S.L.; Palcic, M.M.; Evans, S.V. The structural basis for specificity in human ABO(H) blood group biosynthesis (2002), Nat. Struct. Biol., 9, 685-690.
[Yamamoto 2001] Yamamoto, M.; Lin, X.H.; Kominato, Y.; Hata, Y.; Noda, R.; Saitou, N.; Yamamoto, F. Murine equivalent of the human histo-blood group ABO gene is a cis-AB gene and encodes a glycosyltransferase with both A and B transferase activity (2001), J. Biol. Chem., 276, 13701-13708.
[Seto 2000] Seto, N.O.L.; Compston, C.A.; Szpacenko, A.; Palcic, M.M. Enzymatic synthesis of blood group A and B trisaccharide analogues (2000), Carbohydr. Res., 324, 161-169.
[Mukherjee 2000] Mukherjee, A.; Palcic, M.M.; Hindsgaul, O. Synthesis and enzymatic evaluation of modified acceptors of recombinant blood group A and B glycosyltransferases (2000), Carbohydr. Res., 326, 1-21.
[Seto 1999] Seto, N.O.; Compston, C.A.; Evans, S.V.; Bundle, D.R.; Narang, S.A.; Palcic, M.M. Donor substrate specificity of recombinant human blood group A, B and hybrid A/B glycosyltransferases expressed in Escherichia coli (1999), Eur. J. Biochem., 259, 770-775.
[Seto 1997] Seto, N.O.L.; Palcic, M.M.; Compston, C.A.; Li, H.; Bundle, D.R.; Narang, S.A. Sequential interchange of four amino acids from blood group B to blood group A glycosyltransferase boosts catalytic activity and progressively modifies substrate recognition in human recombinant enzymes (1997), J. Biol. Chem., 272, 14133-14138.
[Lowary 1994] Lowary, T.L.; Hindsgaul, O. Recognition of synthetic O-methyl, epimeric, and amino analogues of the acceptor alpha-L-Fuc p-(1-2)-beta-D-Gal p-OR by the blood-group A and B gene-specified glycosyltransferases (1994), Carbohydr. Res., 251, 33-67.
[Nakajima 1993] Nakajima, T.; Furukawa, K.; Takenaka, O. Blood group A and B glycosyltransferase in nonhuman primate plasma (1993), Exp. Clin. Immunogenet., 10, 21-30.
[Yazawa 1993] Yazawa, S.; Nakajima, T.; Kameyama, N.; Saga, K.I.; Tachikawa, T. An enzyme-linked immunosorbent assay for blood-group A and B enzymes (1993), Carbohydr. Res., 239, 329-335.
[Cailleau-Thomas 2002] Cailleau-Thomas, A.; Le Moullac-Vaidye, B.; Rocher, J.; Bouhours, D.; Szpirer, C.; Le Pendu, J. Cloning of a rat gene encoding the histo-blood group A enzyme. Tissue expression of the gene and of the A and B antigens (2002), Eur. J. Biochem., 269, 4040-4047.
[Hirota 2000] Hirota, M.; Egami, H.; Ogawa, M. Augmentation of UDP-GalNAc:Fuca1-2Gal-a1-3-N-acetylgalactosaminyl transferase activity in nitrosamine-induced hamster pancreatic cancers (2000), J. Exp. Clin. Cancer Res., 19, 235-239.
[David 1993] David, L.; Leitao, D.; Sobrinho-Simoes, M.; Bennett, E.P.; White, T.; Mandel, U.; Dabelsteen, E.; Clausen, H. Biosynthetic basis of incompatible histo-blood group A antigen expression: anti-A transferase antibodies reactive with gastric cancer tissue of type O individuals (1993), Cancer Res., 53, 5494-5500.
[Navaratnam 1990] Navaratnam, N.; Findlay, J.B.C.; Keen, J.N.; Watkins, W.M. Purification, properties and partial amino acid sequence of the blood-group-A-gene-associated alpha-3-N-acetylgalactosaminyltransferase from human gut mucosal tissue (1990), Biochem. J., 271, 93-98.
[Takeya 1990] Takeya, A.; Hosomi, O.; Ishiura, M. Complete purification and characterization of alpha-3-N-acetylgalactosaminyltransferase encoded by the human blood group A gene (1990), J. Biochem., 107, 360-368.
[Clausen 1990] Clausen, H.; White, T.; Takio, K.; Titani, K.; Stroud, M.; Holmes, E.; Karkov, J.; Thim, L.; Hakomori, S. Isolation to homogeneity and partial characterization of a histo-blood group A defined Fuc alpha 1-2Gal alpha 1-3-N-acetylgalactosaminyltransferase from human lung tissue (1990), J. Biol. Chem., 265, 1139-1145.
[Nagai 1987] Nagai, M.; Dave, V.; Kaplan, B.E.; Yoshida, A. Human blood group glycosyltransferases. I. Purification of N-acetylgalactosaminyltransferase (1987), J. Biol. Chem., 253, 377-379.
[Schwyzer 1977] Schwyzer, M.; Hill, R.L. Porcine A blood group-specific N-acetylgalactosaminyltransferase. I. Purification from porcine submaxillary glands (1977), J. Biol. Chem., 252, 2338-2345.
[Kobata 1968] Kobata, A.; Grollman, E.F.; Ginsburg, V. An enzymic basis for blood type A in humans (1968), Arch. Biochem. Biophys., 124, 609-612.
[Turcot 2003] Turcot, A.L.; Blancher, A.; Le Moullac-Vaidye, B.; Despiau, S.; Rocher, J.; Roubinet, F.; Szpirer, C.; Le Pendu, J. Cloning of a rat gene encoding the histo-blood group B enzyme: rats have more than one Abo gene (2003), Glycobiology, 13, 919-928.
[Nguyen 2003] Nguyen, H.P.; Seto, N.O.L.; Cai, Y.; Leinala, E.K.; Borisova, S.N.; Palcic, M.M.; Evans, S.V. The influence of an intramolecular hydrogen bond in differential recognition of inhibitory acceptor analogs by human ABO(H) blood group A and B glycosyltransferases (2003), J. Biol. Chem., 278, 49191-49195.
[Letts 2006] Letts, J.A.; Rose, N.L.; Fang, Y.R.; Barry, C.H.; Borisova, S.N.; Seto, N.O.; Palcic, M.M.; Evans, S.V. Differential recognition of the type I and II H antigen acceptors by the human ABO(H) blood group A and B glycosyltransferases (2006), J. Biol. Chem., 281, 3625-3632.
[Alfaro 2008] Alfaro, J.A.; Zheng, R.B.; Persson, M.; Letts, J.A.; Polakowski, R.; Bai, Y.; Borisova, S.N.; Seto, N.O.; Lowary, T.L.; Palcic, M.M.; Evans, S.V. ABO(H) blood group A and B glycosyltransferases recognize substrate via specific conformational changes (2008), J. Biol. Chem., 283, 10097-10108.
[Yi 2008] Yi, W.; Shen, J.; Zhou, G.; Li, J.; Wang, P.G. Bacterial homologue of human blood group A transferase (2008), J. Am. Chem. Soc., 130, 14420-14421.
[Yamamoto 2009] Yamamoto, F.; Yamamoto, M.; Blancher, A. Generation of histo-blood group B transferase by replacing the N-acetyl-D-galactosamine recognition domain of human A transferase with the galactose-recognition domain of evolutionarily related murine alpha1,3-galactosyltransferase (2009), Transfusion, 50, 622-630.
[Johal 2012] Johal, A.; Schuman, B.; Alfaro, J.; Borisova, S.; Seto, N.; Evans, S. Sequence-dependent effects of cryoprotectants on the active sites of the human ABO(H) blood group A and B glycosyltransferases (2012), Acta Crystallogr. Sect. D, 68, 268-276.
[Schuman 2011] Schuman, B.; Fisher, S.; Kovalevsky, A.; Borisova, S.; Palcic, M.; Coates, L.; Langan, P.; Evans, S. Preliminary joint neutron time-of-flight and X-ray crystallographic study of human ABO(H) blood group A glycosyltransferase (2011), Acta Crystallogr. Sect. F, 67, 258-262.
[Grimm 2017] Grimm, L.; Weissbach, S.; Fluegge, F.; Begemann, N.; Palcic, M.; Peters, T. Protein NMR studies of substrate binding to human blood group A and B glycosyltransferases (2017), ChemBioChem, 18, 1260-1269 .
[Blackler 2017] Blackler, R.J.; Gagnon, S.M.; Polakowski, R.; Rose, N.L.; Zheng, R.B.; Letts, J.A.; Johal, A.R.; Schuman, B.; Borisova, S.N.; Palcic, M.M.; Evans, S.V. Glycosyltransfer in mutants of putative catalytic residue Glu303 of the human ABO(H) A and B blood group glycosyltransferases GTA and GTB proceeds through a labile active site (2017), Glycobiology, 27, 370-380 .
[Gagnon 2017] Gagnon, S.M.L.; Legg, M.S.G.; Sindhuwinata, N.; Letts, J.A.; Johal, A.R.; Schuman, B.; Borisova, S.N.; Palcic, M.M.; Peters, T.; Evans, S.V. High-resolution crystal structures and STD NMR mapping of human ABO(H) blood group glycosyltransferases in complex with trisaccharide reaction products suggest a molecular basis for product release (2017), Glycobiology, 27, 966-977 .
[Gagnon 2018] Gagnon, S.; Legg, M.; Polakowski, R.; Letts, J.; Persson, M.; Lin, S.; Zheng, R.; Rempel, B.; Schuman, B.; Haji-Ghassemi, O.; Borisova, S.; Palcic, M.; Evans, S. Conserved residues Arg188 and Asp302 are critical for active site organization and catalysis in human ABO(H) blood group A and B glycosyltransferases (2018), Glycobiology, 28, 624-636 .
[Kano 2018] Kano, T.; Kondo, K.; Hamako, J.; Matsushita, F.; Sakai, K.; Matsui, T. Effects of plasma glycosyltransferase on the ABO(H) blood group antigens of human von Willebrand factor (2018), Int. J. Hematol., 108, 139-144 .
[Fluegge 2018] Fluegge, F.; Peters, T. Complete assignment of Ala, Ile, Leu, Met and Val methyl groups of human blood group A and B glycosyltransferases using lanthanide-induced pseudocontact shifts and methyl-methyl NOESY (2018), J. Biomol. NMR, 70, 245-259 .
[Yamamoto 2017] Yamamoto, M.; Cid, E.; Yamamoto, F. Crosstalk between ABO and Forssman (FORS) blood group systems FORS1 antigen synthesis by ABO gene-encoded glycosyltransferases (2017), Sci. Rep., 7, 41632 .
[Cid  2019] Cid , E.; Yamamoto, M.; Yamamoto, F. Amino acid substitutions at sugar-recognizing codons confer ABO blood group system-related alpha1,3 Gal(NAc) transferases with differential enzymatic activity (2019), Sci. Rep., 9, 846 .
[Yamamoto 2019] Yamamoto, M.; Tarasco, M.C.; Cid, E.; Kobayashi, H.; Yamamoto, F. ABO blood group A transferase and its codon 69 substitution enzymes synthesize FORS1 antigen of FORS blood group system (2019), Sci. Rep., 9, 9717 .